Caption: Schematic of EGCG–gut microbiota synergistic regulation of multiorgan axes: (A) EGCG–gut–liver axis: EGCG reshapes gut microbiota, reduces LPS translocation via the portal system, and activates hepatic PPAR-α/SCFAs to improve glucose and fatty acid metabolism whereas suppressing TLR4/NF-κB-driven inflammation. (B) EGCG–gut–brain axis: EGCG reshapes gut microbiota, activates SCFAs/GPR109a signaling, and inhibits TLR4/NF-κB to reduce neuroinflammation, although modulating HPA axis activity and 5-HT homeostasis to alleviate stress and depressive behaviors. (C) EGCG–gut–renal axis: EGCG modulates gut microbiota, elevates SCFAs to inhibit RAS/ACE activity and Nrf2/Keap1 antioxidant pathways, although promoting urate excretion via OAT gene regulation and suppressing renal inflammation to ameliorate nephropathy. (D) EGCG–gut–lung axis: EGCG reshapes gut microbiota (↑ Bifidobacterium, ↓ E. coli) to enhance SCFAs production, inhibit NF-κB/NLRP3 inflammation, and strengthen gut barrier, indirectly reducing lung inflammation and alleviating COPD/asthma via the gut–lung axis. (E) EGCG–gut–heart axis: EGCG reshapes gut microbiota, inhibits NF-κB/LPS-driven inflammation, and reduces oxidative stress to ameliorate heart failure and cardiac dysfunction via the gut–heart axis. (F) EGCG–gut–skin axis: EGCG promotes beneficial gut microbiota growth, enhances gut barrier, and suppresses COX-2/p38 MAPK inflammation to alleviate UV-induced skin damage and acne via the gut–skin axis. (G) EGCG–gut–bone axis: EGCG modulates gut microbiota, reduces oxidative stress, and regulates hormone metabolism (e.g., E2, Cyp19) to protect ovarian/testicular function and alleviate infertility. and (H) EGCG–gut–reproductive axis: EGCG enriches beneficial gut microbiota, repairs gut barrier (↑ ZO-1/Claudin-1), and inhibits osteoclast activity to increase trabecular bone density and combat osteoporosis via the gut–bone axis. 5-HT, 5-hydroxytryptamine; ACE2, angiotensin-converting enzyme 2; ACTH, adrenocorticotropic hormone; AKT, protein kinase B; AMPK, AMP-activated protein kinase; BBB, blood-brain barrier; BMSC, bone marrow stromal cell; CD8+ T, CD8-positive T lymphocyte; CNS, central nervous system; COPD, chronic obstructive pulmonary disease; CORT, corticosterone; COX-2, cyclooxygenase-2; CREB, cAMP response element-binding protein; CRH, corticotropin-releasing hormone; ECs, enterochromaffin cell; EGCG, epigallocatechin gallate; ENS, enteric nervous system; FADS2, fatty acid desaturase 2; GLUT, glucose transporter; GnRH, gonadotropin-releasing hormone; GPR109a, G protein-coupled receptor 109a; HDAC, histone deacetylase; HO-1, heme oxygenase-1; HPA,hypothalamic-pituitary-adrenal; MAPK, mitogen-activated protein kinase; MC2R, melanocortin 2 receptor; MDA, malondialdehyde; miR-450b-5p, microRNA-450b-5p; MMP, matrix metalloproteinase; MPO, myeloperoxidase; MyD88, myeloid differentiation primary response 88; NF-κB, nuclear factor kappa B; Nrf2, nuclear factor erythroid 2-related factor 2; Olfr78, olfactory receptor 78; pAMPK, phosphorylated AMP-activated protein kinase; PGC-1α, peroxisome proliferator-activated receptor gamma coactivator 1-alpha; PPARα, peroxisome proliferator-activated receptor alpha; SCD1, stearoyl-CoA desaturase 1; SCFAs, short-chain fatty acids; SOD, superoxide dismutase; T cell, T lymphocyte; Th17, T helper 17 cell; TLR4, Toll-like receptor 4; TMA, trimethylamine; TMAO, trimethylamine N-oxide; TMPRSS2, transmembrane protease, serine 2; Tollip, Toll-interacting protein; Treg, regulatory T cell; UGT1, UDP-glucuronosyltransferase family 1; Wnt10b, Wnt family member 10B; ZO-1, Zonula occludens-1
Paper: Tea Polyphenol Epigallocatechin Gallate and the Gut–Health Axis: Unraveling Structural Characteristics, Metabolic Pathways, and Systemic Benefits. Jiaying Yang, et al. Adv Nutr. 2025 Dec;16(12). PMC12651636, F3
Pathway figure: Tea Polyphenol Epigallocatechin Gallate and the Gut–Health Axis: Unraveling Structural Characteristics, Metabolic Pathways, and Systemic Benefits
